FDT vaccine with the ability to activate systemic immunity for tumor inhibition
Radiation-based immunogenic vaccine combined with a macrophage “checkpoint inhibitor” for boosting innate and adaptive immunity against metastatic colon cancers. Hongbo Xu, et al. Acta Pharm Sin B. 2024 Feb 27;14(5). PMC11120279, S1

Schematic illustration of FDT vaccine with the ability to activate systemic immunity for tumor inhibition. (A) FDT vaccines are prepared with X-ray-induced ICD effect and liquid nitrogen cryogenic freezing technology. (B) Benefiting from X-Ray-induced excessive dsDNA accumulation in the cytoplasm of FDT, this FDT vaccine can activate the STING signaling pathway and the maturation of DCs, thus eliciting robust adaptive immunity in the tumor microenvironment. (C) Furthermore, when combined with the inhibitor of efferocytosis (UNC2250), the immune-suppressive clearance of FDT by macrophages was largely decreased, which in turn reprogrammed pro-inflammatory activation of macrophages and finally resulted in double activation of adaptive immunity and innate immunity. The diagrammatic drawing was created by Figdraw

Automatic matches of the figure's words to Homo sapiens gene names (unchecked): PTPN5, GNPTAB, IFNA1, APC, PROC, CD4, MERTK, STING1, IFNB1
